Protein: RAC1 (Rac family small GTPase 1)
Organism: Homo sapiens
Source: PhosphoSitePlus regulatory sites
Protein type: G protein; G protein, monomeric; G protein, monomeric, Rho; Motility/polarity/chemotaxis
UniProt: P63000

Modified sites with a known effect (6):
- K5 ubiquitylation: ___MQAIkCVVVGDG | domain Ras | process: carcinogenesis, inhibited; signaling pathway regulation | note: RAC1-MAPK signaling axis, Trim72 signi?cantly inhibited the tumorigenesis of HCC i | PMID 35858925
- Y64 phosphorylation: DTAGQEDyDRLRPLS | domain Ras | function: molecular association, regulation | process: cell adhesion, inhibited | protein binding: PAK1 (disrupted); ARHGEF7 (disrupted); RhoGDI alpha (induced) | note: inhibits cell spreading | PMID 22163037; 34252134
- S71 phosphorylation: YDRLRPLsYPQTDVF | domain Ras | function: protein degradation; activity, inhibited | note: Akt induces Rac1 degradation via S71 phosphorylation; Phosphorylation of this site inhibits  GTP binding activity of Rac1 without affecting its GTPase activity. | PMID 10617634; 23512198
- T108 phosphorylation: VRHHCPNtPIILVGT | domain Ras | function: molecular association, regulation; intracellular localization; enzymatic activity, inhibited | process: RNA splicing, induced | protein binding: SFRS2 (induced); hnRNP A1 (induced); PLCG1 (disrupted); snRNP A' (induced) | PMID 24043306; 33417283
- K147 ubiquitylation: PQGLAMAkEIGAVKY | domain Ras | function: protein degradation; enzymatic activity, inhibited | process: cell motility, inhibited | PMID 18093184; 22614015
- K166 ubiquitylation: ALTQRGLkTVFDEAI | domain Ras | function: protein degradation | process: cell motility, inhibited | PMID 23512198
